Curated chemical-gene interactions, Comparative Toxicogenomics Database
Organism: Ovis aries

Interactions in context:
- the compound inhibits the reaction [bisphenol A affects the expression of and affects the phosphorylation of AKT1 protein] (PMID 39083871)
- the compound inhibits the reaction [bisphenol A results in decreased expression of DES mRNA] (PMID 39083871)
- the compound inhibits the reaction [bisphenol A affects the expression of and affects the phosphorylation of IGF1R protein] (PMID 39083871)
- the compound inhibits the reaction [bisphenol A affects the expression of MYF5 mRNA] (PMID 39083871)
- the compound inhibits the reaction [bisphenol A results in decreased expression of MYF5 mRNA] (PMID 39083871)
- the compound inhibits the reaction [bisphenol A results in decreased expression of MYH1 mRNA] (PMID 39083871)
- the compound inhibits the reaction [bisphenol A results in decreased expression of MYH1 protein] (PMID 39083871)
- the compound inhibits the reaction [bisphenol A results in decreased expression of MYOD1 protein] (PMID 39083871)
- the compound inhibits the reaction [bisphenol A results in decreased expression of MYOG protein] (PMID 39083871)
- the compound inhibits the reaction [bisphenol A affects the expression of and affects the phosphorylation of RHOA protein] (PMID 39083871)

Effects on cell and tissue processes:
- the compound inhibits the reaction [bisphenol A results in decreased cell migration], in Umbilical Cord, Mesenchymal Stem Cells, Cells, Cultured (PMID 39083871)
- the compound inhibits the reaction [bisphenol A results in decreased cellular metabolic process], in Umbilical Cord, Mesenchymal Stem Cells, Cells, Cultured (PMID 39083871)
- the compound inhibits the reaction [bisphenol A results in decreased myotube differentiation], in Umbilical Cord, Mesenchymal Stem Cells, Cells, Cultured (PMID 39083871)
- the compound inhibits the reaction [[bisphenol A results in decreased myotube differentiation] which results in decreased expression of and results in decreased phosphorylation of AKT1 protein], in Umbilical Cord, Mesenchymal Stem Cells, Cells, Cultured (PMID 39083871)
- the compound inhibits the reaction [[bisphenol A results in decreased myotube differentiation] which results in decreased expression of and results in decreased phosphorylation of IGF1R protein], in Umbilical Cord, Mesenchymal Stem Cells, Cells, Cultured (PMID 39083871)
- the compound inhibits the reaction [[bisphenol A results in decreased myotube differentiation] which results in decreased expression of and results in decreased phosphorylation of RHOA protein], in Umbilical Cord, Mesenchymal Stem Cells, Cells, Cultured (PMID 39083871)
- the compound inhibits the reaction [[bisphenol A results in decreased myotube differentiation] which results in decreased expression of DES mRNA], in Umbilical Cord, Mesenchymal Stem Cells, Cells, Cultured (PMID 39083871)
- the compound inhibits the reaction [[bisphenol A results in decreased myotube differentiation] which results in decreased expression of MYF5 mRNA], in Umbilical Cord, Mesenchymal Stem Cells, Cells, Cultured (PMID 39083871)
- the compound inhibits the reaction [[bisphenol A results in decreased myotube differentiation] which results in decreased expression of MYH1 mRNA], in Umbilical Cord, Mesenchymal Stem Cells, Cells, Cultured (PMID 39083871)
- the compound inhibits the reaction [[bisphenol A results in decreased myotube differentiation] which results in decreased expression of MYH1 protein], in Umbilical Cord, Mesenchymal Stem Cells, Cells, Cultured (PMID 39083871)
- the compound inhibits the reaction [[bisphenol A results in decreased myotube differentiation] which results in decreased expression of MYOD1 protein], in Umbilical Cord, Mesenchymal Stem Cells, Cells, Cultured (PMID 39083871)
- the compound inhibits the reaction [[bisphenol A results in decreased myotube differentiation] which results in decreased expression of MYOG mRNA], in Umbilical Cord, Mesenchymal Stem Cells, Cells, Cultured (PMID 39083871)
- the compound inhibits the reaction [[bisphenol A results in decreased myotube differentiation] which results in decreased expression of MYOG protein], in Umbilical Cord, Mesenchymal Stem Cells, Cells, Cultured (PMID 39083871)
- the compound inhibits the reaction [picropodophyllin inhibits the reaction [[bisphenol A results in decreased myotube differentiation] which results in decreased expression of and results in decreased phosphorylation of AKT1 protein]], in Umbilical Cord, Mesenchymal Stem Cells, Cells, Cultured (PMID 39083871)
- the compound inhibits the reaction [picropodophyllin inhibits the reaction [[bisphenol A results in decreased myotube differentiation] which results in decreased expression of and results in decreased phosphorylation of RHOA protein]], in Umbilical Cord, Mesenchymal Stem Cells, Cells, Cultured (PMID 39083871)
- the compound promotes the reaction [MK 2206 inhibits the reaction [[bisphenol A results in decreased myotube differentiation] which results in decreased expression of and results in decreased phosphorylation of AKT1 protein]], in Umbilical Cord, Mesenchymal Stem Cells, Cells, Cultured (PMID 39083871)
- the compound promotes the reaction [MK 2206 inhibits the reaction [[bisphenol A results in decreased myotube differentiation] which results in decreased expression of and results in decreased phosphorylation of IGF1R protein]], in Umbilical Cord, Mesenchymal Stem Cells, Cells, Cultured (PMID 39083871)
- the compound promotes the reaction [MK 2206 inhibits the reaction [[bisphenol A results in decreased myotube differentiation] which results in decreased expression of and results in decreased phosphorylation of RHOA protein]], in Umbilical Cord, Mesenchymal Stem Cells, Cells, Cultured (PMID 39083871)
- the compound promotes the reaction [picropodophyllin inhibits the reaction [[bisphenol A results in decreased myotube differentiation] which results in decreased expression of and results in decreased phosphorylation of IGF1R protein]], in Umbilical Cord, Mesenchymal Stem Cells, Cells, Cultured (PMID 39083871)
- the compound inhibits the reaction [bisphenol A results in decreased wound healing, spreading of cells], in Umbilical Cord, Mesenchymal Stem Cells, Cells, Cultured (PMID 39083871)

Compound: neohesperidin (MeSH C546526)
